COX8C (Homo sapiens): relations recorded in Comparative Toxicogenomics Database
Pathway Commons computed the links between genes from records about chemicals. Many just mean that two genes share a chemical or a treatment in the cited papers.

COX8C is affected by 17beta-estradiol [PMID 31614463]; CGP 52608 [PMID 28238834]; Licochalcone B [PMID 33647349]; Resveratrol [PMID 23557933]; atrazine [PMID 22378314]; benzo[a]pyrene [PMID 27901495]; butanal [PMID 26079696]; niclosamide [PMID 36318118]; propanal [PMID 26079696]; rotenone [PMID 29955902]; valproic acid [PMID 29154799].
COX8C is in a complex with RORA.